Type: protein
Organism: Homo sapiens

Curated causal relations that act on it:
GATA3 (Trans-acting T-cell-specific transcription factor GATA-3) increases the expression of [this protein] by transcriptional regulation.
  Evidence (PMID 31577957; Homo sapiens, breast cancer cell line): Thus, GATA3 contributes to the elevated expression of [this protein] in luminal-subtype breast cancers.

TP53 (Cellular tumor antigen p53) increases the expression of [this protein] by transcriptional regulation.
  Evidence (PMID 22307140; Homo sapiens): Glutaminase 2 ([this protein]) can be directly transactivated by p53 and can therefore mediate p53-dependent regulation of cellular energy metabolism. G

Regulated entity: GLS2
Identifier: Q9UI32
Protein name: Glutaminase liver isoform, mitochondrial